Curated chemical-gene interactions, Comparative Toxicogenomics Database
Organism: Canis lupus familiaris

Effects on cell and tissue processes:
- the compound results in increased regulation of heart rate, in Cardiovascular System (PMID 5136459)

Compound: Metaproterenol (MeSH D009921)
